Methylglyoxal degradation in Escherichia coli O6:H1 (strain CFT073 / ATCC 700928 / UPEC)

Class: Secondary metabolite metabolism

Sub-pathway: (R)-lactate from methylglyoxal
Step 2 of 2: Hydroxyacylglutathione hydrolase, gene gloB (c0249), UniProt Q8FKY7, EC 3.1.2.6
  an S-(2-hydroxyacyl)glutathione + H2O = a 2-hydroxy carboxylate + glutathione + H(+) [RHEA:21864]
  Cofactors: Zn(2+)
  Evidence for the pathway: by sequence model
